# PvdT (pvdT, PA2390)

Organism: Pseudomonas aeruginosa PAO1
Location: Cytoplasmic Membrane
General function: pyoverdine biosynthetic process
Specific function: ATP binding, ATPase activity, hydrolase activity, acting on acid anhydrides, catalyzing transmembrane movement of substances, efflux transmembrane transporter activity, efflux transmembrane transporter activity, efflux transmembrane transporter activity, efflux transmembrane transporter activity, efflux transmembrane transporter activity, efflux transmembrane transporter activity

## Gene Ontology
Component: membrane; efflux pump complex; efflux pump complex; efflux pump complex; efflux pump complex; efflux pump complex; efflux pump complex
Function: ATP binding; ATPase activity; hydrolase activity, acting on acid anhydrides, catalyzing transmembrane movement of substances; efflux transmembrane transporter activity; efflux transmembrane transporter activity; efflux transmembrane transporter activity; efflux transmembrane transporter activity; efflux transmembrane transporter activity; efflux transmembrane transporter activity
Process: pyoverdine biosynthetic process